L-tryptophan biosynthesis in Syntrophobacter fumaroxidans (strain DSM 10017 / MPOB)

Class: Amino-acid biosynthesis

Sub-pathway: L-tryptophan from chorismate
Step 2 of 5: Anthranilate phosphoribosyltransferase, gene trpD (Sfum_1774), UniProt A0LJ59, EC 2.4.2.18
  N-(5-phospho-beta-D-ribosyl)anthranilate + diphosphate = 5-phospho-alpha-D-ribose 1-diphosphate + anthranilate [RHEA:11768]
  Cofactors: Mg(2+)
  Evidence for the pathway: by sequence model
Step 4 of 5: Indole-3-glycerol phosphate synthase, gene trpC (Sfum_1773), UniProt A0LJ58, EC 4.1.1.48
  1-(2-carboxyphenylamino)-1-deoxy-D-ribulose 5-phosphate + H(+) = (1S,2R)-1-C-(indol-3-yl)glycerol 3-phosphate + CO2 + H2O [RHEA:23476]
  Evidence for the pathway: by sequence model
Step 5 of 5: Tryptophan synthase alpha chain, gene trpA (Sfum_1770), UniProt A0LJ55, EC 4.2.1.20
  (1S,2R)-1-C-(indol-3-yl)glycerol 3-phosphate + L-serine = D-glyceraldehyde 3-phosphate + L-tryptophan + H2O [RHEA:10532]
  Evidence for the pathway: by sequence model
